EC 4.4.1.22: S-(hydroxymethyl)glutathione synthase

Other names: glutathione-dependent formaldehyde-activating enzyme
Class: Lyases (EC 4.-.-.-) > Carbon-sulfur lyases (EC 4.4.-.-) > Carbon-sulfur lyases (EC 4.4.1.-)
Reaction catalysed:
- S-(hydroxymethyl)glutathione = glutathione + formaldehyde
Rhea reactions: S-(hydroxymethyl)glutathione = glutathione + formaldehyde (RHEA:22488)
Comments:
- The enzyme from Paracoccus denitrificans accelerates the spontaneous reaction in which the adduct of formaldehyde and glutathione is formed, i.e. the substrate for EC 1.1.1.284, in the formaldehyde-detoxification pathway.
- Formerly EC 1.2.1.1.
Cofactors recorded on its proteins: Zn(2+) (30)
Pathways recorded on its proteins:
- One-carbon metabolism; formaldehyde degradation; formate from formaldehyde (glutathione route) (30)

Swiss-Prot proteins (30 in 30 organisms):
- Aspergillus flavus (strain ATCC 200026 / FGSC A1120 / IAM 13836 / NRRL 3357 / JCM 12722 / SRRC 167): AFLA_059800 (B8NDP1)
- Aspergillus nidulans (strain FGSC A4 / ATCC 38163 / CBS 112.46 / NRRL 194 / M139) (Emericella nidulans): AN11015 (C8VDQ3)
- Aspergillus niger (strain ATCC MYA-4892 / CBS 513.88 / FGSC A1513): An02g00080 (A2QBH6)
- Aspergillus oryzae (strain ATCC 42149 / RIB 40) (Yellow koji mold): AO090701000508-B (P0CL54)
- Aspergillus terreus (strain NIH 2624 / FGSC A1156): ATEG_04948 (Q0CMY6)
- Bradyrhizobium diazoefficiens (strain JCM 10833 / BCRC 13528 / IAM 13628 / NBRC 14792 / USDA 110): gfa (Q89GX9)
- Bradyrhizobium sp. (strain BTAi1 / ATCC BAA-1182): gfa (A5EP16)
- Bradyrhizobium sp. (strain ORS 278): gfa (A4YZ37)
- Colletotrichum graminicola (strain M1.001 / M2 / FGSC 10212) (Maize anthracnose fungus) (Glomerella graminicola): GLRG_08555 (E3QRY8)
- Fusarium vanettenii (strain ATCC MYA-4622 / CBS 123669 / FGSC 9596 / NRRL 45880 / 77-13-4) (Fusarium solani subsp. pisi): NECHADRAFT_69107 (C7Z147)
- Halomonas elongata (strain ATCC 33173 / DSM 2581 / NBRC 15536 / NCIMB 2198 / 1H9): HELO_2322 (E1VBT6)
- Mesorhizobium japonicum (strain LMG 29417 / CECT 9101 / MAFF 303099) (Mesorhizobium loti (strain MAFF 303099)): gfa (Q98LU4)
- Paracoccus denitrificans: gfa (Q51669)
- Paracoccus denitrificans (strain Pd 1222): gfa (A1AXY8)
- Parastagonospora nodorum (strain SN15 / ATCC MYA-4574 / FGSC 10173) (Glume blotch fungus) (Phaeosphaeria nodorum): SNOG_01600 (Q0V314)
- Penicillium rubens (strain ATCC 28089 / DSM 1075 / NRRL 1951 / Wisconsin 54-1255) (Penicillium chrysogenum): Pc20g15670 (B6HE56)
- Podospora anserina (strain S / ATCC MYA-4624 / DSM 980 / FGSC 10383) (Pleurage anserina): Pa_3_11350 (B2ACV0)
- Pyrenophora teres f. teres (strain 0-1) (Barley net blotch fungus) (Drechslera teres f. teres): PTT_17259 (E3S405)
- Pyrenophora tritici-repentis (strain Pt-1C-BFP) (Wheat tan spot fungus) (Drechslera tritici-repentis): PTRG_06697 (B2W9N9)
- Rhizobium meliloti (strain 1021) (Ensifer meliloti) (Sinorhizobium meliloti): gfa (Q92WX6)
- Rhodopseudomonas palustris (strain BisA53): gfa (Q07HI5)
- Rhodopseudomonas palustris (strain BisB18): gfa (Q21D57)
- Sordaria macrospora (strain ATCC MYA-333 / DSM 997 / K(L3346) / K-hell): SMAC_08712 (D1ZK87)
- Talaromyces marneffei (strain ATCC 18224 / CBS 334.59 / QM 7333) (Penicillium marneffei): PMAA_051990 (B6QNA1)
- Verticillium alfalfae (strain VaMs.102 / ATCC MYA-4576 / FGSC 10136) (Verticillium wilt of alfalfa) (Verticillium albo-atrum): VDBG_01395 (C9S7Z6)
- Xanthomonas campestris pv. campestris (strain 8004): gfa (Q4UYL9)
- Xanthomonas campestris pv. campestris (strain ATCC 33913 / DSM 3586 / NCPPB 528 / LMG 568 / P 25): gfa (Q8P5F3)
- Xanthomonas campestris pv. campestris (strain B100): gfa (B0RNW7)
- Xanthomonas citri pv. citri (strain 306): gfa (Q8PPF1)
- Xanthomonas euvesicatoria pv. vesicatoria (strain 85-10) (Xanthomonas campestris pv. vesicatoria): gfa (Q3BXJ3)
